EC 2.7.11.22: cyclin-dependent kinase (BRENDA) (part 22 of 23)

Names used (continued):
- cell division protein kinase 2; Cricetulus griseus, Homo sapiens, Carassius auratus, Mesocricetus auratus, Rattus norvegicus [Ellenrieder 2001, Gray 1998, Lawrie 1997, Schulze-Gahmen 1996, Russo 1996a, Russo 1996b, De Azevedo 1996, Bourne 1996, Jeffrey 1995, De Bondt 1993, Gu 1992, Tsai 1991, Ninomiya-Tsuji 1991, Hirai 1992, Noguchi 1993, Kotani 1995, Hosokawa 1995]
- cell division protein kinase 2 homolog; Xenopus laevis, Entamoeba histolytica [Poon 1993, Paris 1991, Stern 1993, Clegg 1993, Jimenez 1990, Lehner 1990, Lohia 1993]
- cell division protein kinase 2 homolog CRK1; Leishmania mexicana [Mottram 1993]
- cell division protein kinase 3; Homo sapiens [Meyerson 1992]
- cell division protein kinase 4; Mus musculus, Homo sapiens, Rattus norvegicus [Gilardi-Hebenstreit 1992, Hanks 1987, Soufir 1998, Elkahloun 1997, Zuo 1996, Wolfel 1995, Khatib 1993, Ershler 1993, Kato 1994, Matsushime 1992, Cho 1993]
- cell division protein kinase 5; Mus musculus, Xenopus laevis, Homo sapiens, Bos taurus, Rattus norvegicus [Ershler 1993, Ohshima 1995, Ino 1994, Gervasi 1995, Meyerson 1992, Lew 1992, Xiong 1992, Hellmich 1992]
- cell division protein kinase 5 homolog; Drosophila melanogaster [Sauer 1996, Hellmich 1994]
- cell division protein kinase 6; Homo sapiens [Meyerson 1992, Russo 1998]
- cell division protein kinase 7; Xenopus laevis, Mus musculus, Homo sapiens, Dictyostelium discoideum [Labbe 1994, Shuttleworth 1990, Ershler 1993, Tirode 1999, Akoulitchev 1998, Wu 1994, Tassan 1994, Levedakou 1994, Fisher 1994, Darbon 1994, Michaelis 1995, Stepanova 1994, Matsuoka 1994]
- cell division protein kinase 9; Homo sapiens [Liu 2000, Fu 1999, Best 1995]
- CRK12:CYC9 (a cyclin-dependent kinase-cyclin complex); Trypanosoma brucei [Monnerat 2013]
- CRK4 protein kinase; Mus musculus [Stepanova 1994, Ershler 1992]
- CTD kinase alpha subunit; Saccharomyces cerevisiae [Lee 1991]
- cyclin A-cyclin-dependent kinase 2; Homo sapiens [Hizli 2013]
- cyclin A-dependent protein kinase 2; Homo sapiens [Choi 2007]
- cyclin A/Cdk2; Homo sapiens [Narayanan 2005]
- cyclin A2/Cdk2; Homo sapiens, Rattus norvegicus [Moore 2007]
- cyclin activating kinase; eukaryota [Adams Joseph 2003]
- cyclin dependent kinase 2; eukaryota, Homo sapiens, Rattus norvegicus [Adams Joseph 2003, Moore 2007]
- cyclin-dependent kinase; Mus musculus, Homo sapiens, Saccharomyces cerevisiae [Wohlbold 2006, Enders 2006, Sanchez 2006]
- cyclin-dependent kinase 1; Homo sapiens [Chen 2007, North 2007, Petrone 2016]
- cyclin-dependent kinase 11p110; Homo sapiens [Sachs 2003]
- cyclin-dependent kinase 11p58; Homo sapiens [Zong 2005]
- cyclin-dependent kinase 2; Homo sapiens, Mus musculus [Harwell 2004, Vax 2003, VanderWel 2005, Gu 2007, den Hollander 2006, Yamasaki 2007, Liem 2008, Marchetti 2007, Chen 2008b, Kim 2009, Malmstroem 2012, Flores 2010, Hizli 2013, Talapati 2020]
- cyclin-dependent kinase 4; Rattus norvegicus, Homo sapiens [Cho 1993, Li 2003a, Li 2004, Vax 2003, VanderWel 2005, Kim 2009]
- cyclin-dependent kinase 5; Mus musculus, Xenopus laevis, Rattus norvegicus, Homo sapiens, Gallus gallus, Danio rerio [Ohshima 1995, Gervasi 1995, Darios 2005, Lambourne 2005, Wei 2005, Zhen 2004, Hahn 2005, Hisanaga 2003, Fu 2004, Yang 2006, Strock 2006, Sengupta 2006, Avraham 2007, Kino 2007, Kanungo 2007, Pareek 2006, Cheung 2007, Chen 2008a, Meuer 2007, Sen 2008, Taniguchi 2007, Saito 2007, Anne 2007, Paoletti 2008, Amin 2008]
- cyclin-dependent kinase 5; further papers [Cheung 2008, Hsiao 2008, BRENDA reference 695204, Kanungo 2009, Lin 2009, Uchiyama 2010, Tan 2010, Malmstroem 2012, Chen 2013]
- cyclin-dependent kinase 5-p35; Rattus norvegicus [Zhu 2005]
- cyclin-dependent kinase 5/p39; Mus musculus [Takahashi 2003]
- cyclin-dependent kinase 6; Homo sapiens [Lu 2005, Lim 2005]
- cyclin-dependent kinase 7; Homo sapiens [Naseh 2016, Mbonye 2018]
- cyclin-dependent kinase 7 (as part of the CDK-activating kinase complex, CDK7 is a component of the basal transcription factor TFIIH); Homo sapiens, Mus musculus [Lewis 2008]
- cyclin-dependent kinase 8; Homo sapiens [Tassan 1995]
- cyclin-dependent kinase 9; Homo sapiens [Wang 2008a]
- cyclin-dependent kinase 9 (part of the positive transcription elongation factor b); Homo sapiens [Sabo 2008]
- cyclin-dependent kinase A; Zea mays, Nicotiana tabacum, Physcomitrium patens [Gutierrez 2005, Harashima 2007, Ishikawa 2011]
- cyclin-dependent kinase A2; Phaeodactylum tricornutum [Huysman 2015]
- cyclin-dependent kinase activating kinase; eukaryota [Hunter 1995]

References:
[Gilardi-Hebenstreit 1992] Gilardi-Hebenstreit, P.; Nieto, M.A.; Frain, M.; Mattei, M.G.; Chestier, A.; Wilkinson, D.G.; Charnay, P. An Eph-related receptor protein tyrosine kinase gene segmentally expressed in the developing mouse hindbrain (1992), Oncogene, 7, 2499-2506.
[Hunter 1995] Hunter, T. Protein kinases and phosphatases: the yin and yang of protein phosphorylation and signaling (1995), Cell, 80, 225-236.
[Adams Joseph 2003] Adams Joseph, A. Activation loop phosphorylation and catalysis in protein kinases: is there functional evidence for the autoinhibitor model? (2003), Biochemistry, 42, 601-607.
[Hanks 1987] Hanks, S.K. Homology probing: identification of cDNA clones encoding members of the protein-serine kinase family (1987), Proc. Natl. Acad. Sci. USA, 84, 388-392.
[Sauer 1996] Sauer, K.; Weigmann, K.; Sigrist, S.; Lehner, C.F. Novel members of the cdc2-related kinase family in Drosophila: cdk4/6, cdk5, PFTAIRE, and PITSLRE kinase (1996), Mol. Biol. Cell, 7, 1759-1769.
[Ellenrieder 2001] Ellenrieder, C.; Bartosch, B.; Lee, G.Y.; Murphy, M.; Sweeney, C.; Hergersberg, M.; Carrington, M.; Jaussi, R.; Hunt, T. The long form of CDK2 arises via alternative splicing and forms an active protein kinase with cyclins A and E (2001), DNA Cell Biol., 20, 413-423.
[Soufir 1998] Soufir, N.; Avril, M.F.; Chompret, A.; Demenais, F.; Bombled, J.; Spatz, A.; Stoppa-Lyonnet, D.; Benard, J.; Bressac-de Paillerets, B. Prevalence of p16 and CDK4 germline mutations in 48 melanoma-prone families in France. The French Familial Melanoma Study Group (1998), Hum. Mol. Genet., 7, 209-216.
[Elkahloun 1997] Elkahloun, A.G.; Krizman, D.B.; Wang, Z.; Hofmann, T.A.; Roe, B.; Meltzer, P.S. Transcript mapping in a 46-kb sequenced region at the core of 12q13.3 amplification in human cancers (1997), Genomics, 42, 295-301.
[Zuo 1996] Zuo, L.; Weger, J.; Yang, Q.; Goldstein, A.M.; Tucker, M.A.; Walker, G.J.; Hayward, N.; Dracopoli, N.C. Germline mutations in the p16INK4a binding domain of CDK4 in familial melanoma (1996), Nat. Genet., 12, 97-99.
[Wolfel 1995] Wolfel, T.; Hauer, M.; Schneider, J.; Serrano, M.; Wolfel, C.; Klehmann-Hieb, E.; De Plaen, E.; Hankeln, T.; Meyer zum Buschenfelde, K.H.; Beach, D. A p16INK4a-insensitive CDK4 mutant targeted by cytolytic T lymphocytes in a human melanoma (1995), Science, 269, 1281-1284.
[Khatib 1993] Khatib, Z.A.; Matsushime, H.; Valentine, M.; Shapiro, D.N.; Sherr, C.J.; Look, A.T. Coamplification of the CDK4 gene with MDM2 and GLI in human sarcomas (1993), Cancer Res., 53, 5535-5541.
[Labbe 1994] Labbe, J.C.; Martinez, A.M.; Fesquet, D.; Capony, J.P.; Darbon, J.M.; Derancourt, J.; Devault, A.; Morin, N.; Cavadore, J.C.; Doree, M. p40MO15 associates with a p36 subunit and requires both nuclear translocation and Thr176 phosphorylation to generate cdk-activating kinase activity in Xenopus oocytes (1994), EMBO J., 13, 5155-5164.
[Shuttleworth 1990] Shuttleworth, J.; Godfrey, R.; Colman, A. p40MO15, a cdc2-related protein kinase involved in negative regulation of meiotic maturation of Xenopus oocytes (1990), EMBO J., 9, 3233-3240.
[Poon 1993] Poon, R.Y.; Yamashita, K.; Adamczewski, J.P.; Hunt, T.; Shuttleworth, J. The cdc2-related protein p40MO15 is the catalytic subunit of a protein kinase that can activate p33cdk2 and p34cdc2 (1993), EMBO J., 12, 3123-3132.
[Paris 1991] Paris, J.; Le Guellec, R.; Couturier, A.; Le Guellec, K.; Omilli, F.; Camonis, J.; MacNeill, S.; Philippe, M. Cloning by differential screening of a Xenopus cDNA coding for a protein highly homologous to cdc2 (1991), Proc. Natl. Acad. Sci. USA, 88, 1039-1043.
[Stern 1993] Stern, B.; Ried, G.; Clegg, N.J.; Grigliatti, T.A.; Lehner, C.F. Genetic analysis of the Drosophila cdc2 homolog (1993), Development, 117, 219-232.
[Clegg 1993] Clegg, N.J.; Whitehead, I.P.; Williams, J.A.; Spiegelman, G.B.; Grigliatti, T.A. A developmental and molecular analysis of Cdc2 mutations in Drosophila melanogaster (1993), Genome, 36, 676-685.
[Jimenez 1990] Jimenez, J.; Alphey, L.; Nurse, P.; Glover, D.M. Complementation of fission yeast cdc2ts and cdc25ts mutants identifies two cell cycle genes from Drosophila: a cdc2 homologue and string (1990), EMBO J., 9, 3565-3571.
[Lehner 1990] Lehner, C.F.; O'Farrell, P.H. Drosophila cdc2 homologul: a functional homolog is coexpressed with a cognate variant (1990), EMBO J., 9, 3573-3581.
[Gray 1998] Gray, N.S.; Wodicka, L.; Thunnissen, A.M.; Norman, T.C.; Kwon, S.; Espinoza, F.H.; Morgan, D.O.; Barnes, G.; LeClerc, S.; Meijer, L.; Kim, S.H.; Lockhart, D.J.; Schultz, P.G. Exploiting chemical libraries, structure, and genomics in the search for kinase inhibitors (1998), Science, 281, 533-538.
[Lawrie 1997] Lawrie, A.M.; Noble, M.E.; Tunnah, P.; Brown, N.R.; Johnson, L.N.; Endicott, J.A. Protein kinase inhibition by staurosporine revealed in details of the molecular interaction with CDK2 (1997), Nat. Struct. Biol., 4, 796-801.
[Schulze-Gahmen 1996] Schulze-Gahmen, U.; De Bondt, H.L.; Kim, S.H. High-resolution crystal structures of human cyclin-dependent kinase 2 with and without ATP: bound waters and natural ligand as guides for inhibitor design (1996), J. Med. Chem., 39, 4540-4546.
[Russo 1996a] Russo, A.A.; Jeffrey, P.D.; Pavletich, N.P. Structural basis of cyclin-dependent kinase activation by phosphorylation (1996), Nat. Struct. Biol., 3, 696-700.
[Russo 1996b] Russo, A.A.; Jeffrey, P.D.; Patten, A.K.; Massague, J.; Pavletich, N.P. Crystal structure of the p27Kip1 cyclin-dependent-kinase inhibitor bound to the cyclin A-Cdk2 complex (1996), Nature, 382, 325-331.
[De Azevedo 1996] De Azevedo, W.F., Jr.; Mueller-Dieckmann, H.J.; Schulze-Gahmen, U.; Worland, P.J.; Sausville, E.; Kim, S.H. Structural basis for specificity and potency of a flavonoid inhibitor of human CDK2, a cell cycle kinase (1996), Proc. Natl. Acad. Sci. USA, 93, 2735-2740.
[Bourne 1996] Bourne, Y.; Watson, M.H.; Hickey, M.J.; Holmes, W.; Rocque, W.; Reed, S.I.; Tainer, J.A. Crystal structure and mutational analysis of the human CDK2 kinase complex with cell cycle-regulatory protein CksHs1 (1996), Cell, 84, 863-874.
[Jeffrey 1995] Jeffrey, P.D.; Russo, A.A.; Polyak, K.; Gibbs, E.; Hurwitz, J.; Massague, J.; Pavletich, N.P. Mechanism of CDK activation revealed by the structure of a cyclinA-CDK2 complex (1995), Nature, 376, 313-320.
[De Bondt 1993] De Bondt, H.L.; Rosenblatt, J.; Jancarik, J.; Jones, H.D.; Morgan, D.O.; Kim, S.H. Crystal structure of cyclin-dependent kinase 2 (1993), Nature, 363, 595-602.
[Gu 1992] Gu, Y.; Rosenblatt, J.; Morgan, D.O. Cell cycle regulation of CDK2 activity by phosphorylation of Thr160 and Tyr15 (1992), EMBO J., 11, 3995-4005.
[Tsai 1991] Tsai, L.H.; Harlow, E.; Meyerson, M. Isolation of the human cdk2 gene that encodes the cyclin A- and adenovirus E1A-associated p33 kinase (1991), Nature, 353, 174-177.
[Ninomiya-Tsuji 1991] Ninomiya-Tsuji, J.; Nomoto, S.; Yasuda, H.; Reed, S.I.; Matsumoto, K. Cloning of a human cDNA encoding a CDC2-related kinase by complementation of a budding yeast cdc28 mutation (1991), Proc. Natl. Acad. Sci. USA, 88, 9006-9010.
[Ershler 1993] Ershler, M.; Nagorskaya, T.V.; Visser, J.W.; Belyavsky, A.V. Novel CDC2-related protein kinases produced in murine hematopoietic stem cells (1993), Gene, 124, 305-306.
[Kato 1994] Kato, J.Y.; Matsuoka, M.; Strom, D.K.; Sherr, C.J. Regulation of cyclin D-dependent kinase 4 (cdk4) by cdk4-activating kinase (1994), Mol. Cell. Biol., 14, 2713-2721.
[Matsushime 1992] Matsushime, H.; Ewen, M.E.; Strom, D.K.; Kato, J.Y.; Hanks, S.K.; Roussel, M.F.; Sherr, C.J. Identification and properties of an atypical catalytic subunit (p34PSK-J3/cdk4) for mammalian D type G1 cyclins (1992), Cell, 71, 323-334.
[Cho 1993] Cho, F.S.; Phillips, K.S.; Khan, S.A.; Weaver, T.E. Cloning of the rat cyclin-dependent kinase 4 cDNA: implication in proliferation-dependent expression in rat tissues (1993), Biochem. Biophys. Res. Commun., 191, 860-865.
[Hirai 1992] Hirai, T.; Yamashita, M.; Yoshikuni, M.; Tokumoto, T.; Kajiura, H.; Sakai, N.; Nagahama, Y. Isolation and characterization of goldfish cdk2, a cognate variant of the cell cycle regulator cdc2 (1992), Dev. Biol., 152, 113-120.
[Hellmich 1994] Hellmich, M.R.; Kennison, J.A.; Hampton, L.L.; Battey, J.F. Cloning and characterization of the Drosophila melanogaster CDK5 homolog (1994), FEBS Lett., 356, 317-321.
[Noguchi 1993] Noguchi, E.; Sekiguchi, T.; Yamashita, K.; Nishimoto, T. Molecular cloning and identification of two types of hamster cyclin-dependent kinases: cdk2 and cdk2L (1993), Biochem. Biophys. Res. Commun., 197, 1524-1529.
[Tassan 1995] Tassan, J.P.; Jaquenoud, M.; Leopold, P.; Schultz, S.J.; Nigg, E.A. Identification of human cyclin-dependent kinase 8, a putative protein kinase partner for cyclin C (1995), Proc. Natl. Acad. Sci. USA, 92, 8871-8875.
[Ohshima 1995] Ohshima, T.; Nagle, J.W.; Pant, H.C.; Joshi, J.B.; Kozak, C.A.; Brady, R.O.; Kulkarni, A.B. Molecular cloning and chromosomal mapping of the mouse cyclin-dependent kinase 5 gene (1995), Genomics, 28, 585-588.
[Ino 1994] Ino, H.; Ishizuka, T.; Chiba, T.; Tatibana, M. Expression of CDK5 (PSSALRE kinase), a neural cdc2-related protein kinase, in the mature and developing mouse central and peripheral nervous systems (1994), Brain Res., 661, 196-206.
[Tirode 1999] Tirode, F.; Busso, D.; Coin, F.; Egly, J.M. Reconstitution of the transcription factor TFIIH: assignment of functions for the three enzymatic subunits, XPB, XPD, and cdk7 (1999), Mol. Cell, 3, 87-95.
[Akoulitchev 1998] Akoulitchev, S.; Reinberg, D. The molecular mechanism of mitotic inhibition of TFIIH is mediated by phosphorylation of CDK7 (1998), Genes Dev., 12, 3541-3550.
[Wu 1994] Wu, L.; Yee, A.; Liu, L.; Carbonaro-Hall, D.; Venkatesan, N.; Tolo, V.T.; Hall, F.L. Molecular cloning of the human CAK1 gene encoding a cyclin-dependent kinase-activating kinase (1994), Oncogene, 9, 2089-2096.
[Tassan 1994] Tassan, J.P.; Schultz, S.J.; Bartek, J.; Nigg, E.A. Cell cycle analysis of the activity, subcellular localization, and subunit composition of human CAK (CDK-activating kinase) (1994), J. Cell. Biol., 127, 467-478.
[Levedakou 1994] Levedakou, E.N.; He, M.; Baptist, E.W.; Craven, R.J.; Cance, W.G.; Welcsh, P.L.; Simmons, A.; Naylor, S.L.; Leach, R.J.; Lewis, T.B.; et al. Two novel human serine/threonine kinases with homologies to the cell cycle regulating Xenopus MO15, and NIMA kinases: cloning and characterization of their expression pattern (1994), Oncogene, 9, 1977-1988.
[Fisher 1994] Fisher, R.P.; Morgan, D.O. A novel cyclin associates with MO15/CDK7 to form the CDK-activating kinase (1994), Cell, 78, 713-724.
[Darbon 1994] Darbon, J.M.; Devault, A.; Taviaux, S.; Fesquet, D.; Martinez, A.M.; Galas, S.; Cavadore, J.C.; Doree, M.; Blanchard, J.M. Cloning, expression and subcellular localization of the human homolog of p40MO15 catalytic subunit of cdk-activating kinase (1994), Oncogene, 9, 3127-3138.
[Liu 2000] Liu, H.; Rice, A.P. Genomic organization and characterization of promoter function of the human CDK9 gene (2000), Gene, 252, 51-59.
[Fu 1999] Fu, T.J.; Peng, J.; Lee, G.; Price, D.H.; Flores, O. Cyclin K functions as a CDK9 regulatory subunit and participates in RNA polymerase II transcription (1999), J. Biol. Chem., 274, 34527-34530.
[Best 1995] Best, J.L.; Presky, D.H.; Swerlick, R.A.; Burns, D.K.; Chu, W. Cloning of a full-length cDNA sequence encoding a cdc2-related protein kinase from human endothelial cells (1995), Biochem. Biophys. Res. Commun., 208, 562-568.
[Gervasi 1995] Gervasi, C.; Szaro, B.G. The Xenopus laevis homologue to the neuronal cyclin-dependent kinase (cdk5) is expressed in embryos by gastrulation (1995), Brain Res. Mol. Brain Res., 33, 192-200.
[Michaelis 1995] Michaelis, C.; Luo, Q.; Weeks, G. A Dictyostelium discoideum gene, which is highly related to mo15 from Xenopus, is expressed during growth but not during development (1995), Biochem. Cell Biol., 73, 51-58.
[Meyerson 1992] Meyerson, M.; Enders, G.H.; Wu, C.L.; Su, L.K.; Gorka, C.; Nelson, C.; Harlow, E.; Tsai, L.H. A family of human cdc2-related protein kinases (1992), EMBO J., 11, 2909-2917.
[Russo 1998] Russo, A.A.; Tong, L.; Lee, J.O.; Jeffrey, P.D.; Pavletich, N.P. Structural basis for inhibition of the cyclin-dependent kinase Cdk6 by the tumour suppressor p16INK4a (1998), Nature, 395, 237-243.
[Lew 1992] Lew, J.; Winkfein, R.J.; Paudel, H.K.; Wang, J.H. Brain proline-directed protein kinase is a neurofilament kinase which displays high sequence homology to p34cdc2 (1992), J. Biol. Chem., 267, 25922-25926.
[Xiong 1992] Xiong, Y.; Zhang, H.; Beach, D. D Type cyclins associate with multiple protein kinases and the DNA replication and repair factor PCNA (1992), Cell, 71, 505-514.
[Hellmich 1992] Hellmich, M.R.; Pant, H.C.; Wada, E.; Battey, J.F. Neuronal cdc2-like kinase: a cdc2-related protein kinase with predominantly neuronal expression (1992), Proc. Natl. Acad. Sci. USA, 89, 10867-10871.
[Stepanova 1994] Stepanova, L.; Ershler, M.A.; Belyavsky, A.V. Sequence of the cDNA encoding murine CRK4 protein kinase (1994), Gene, 149, 321-324.
[Matsuoka 1994] Matsuoka, M.; Kato, J.Y.; Fisher, R.P.; Morgan, D.O.; Sherr, C.J. Activation of cyclin-dependent kinase 4 (cdk4) by mouse MO15-associated kinase (1994), Mol. Cell. Biol., 14, 7265-7275.
[Ershler 1992] Ershler, M.A.; Nagorskaia, T.V.; Fisser Ia, V.; Beliavskii, A.V. Identification of new protein kinase genes, similar to kinases of the cdc2 family and expressed in murine hematopoietic stem cells (1992), Dokl. Akad. Nauk, 324, 893-897.
[Lee 1991] Lee, J.M.; Greenleaf, A.L. CTD kinase large subunit is encoded by CTK1, a gene required for normal growth of Saccharomyces cerevisiae (1991), Gene Expr., 1, 149-167.
[Lohia 1993] Lohia, A.; Samuelson, J. Cloning of the Eh cdc2 gene from Entamoeba histolytica encoding a protein kinase p34cdc2 homologue (1993), Gene, 127, 203-207.
[Mottram 1993] Mottram, J.C.; Kinnaird, J.H.; Shiels, B.R.; Tait, A.; Barry, J.D. A novel CDC2-related protein kinase from Leishmania mexicana, LmmCRK1, is post-translationally regulated during the life cycle (1993), J. Biol. Chem., 268, 21044-21052.
[Kotani 1995] Kotani, S.; Endo, T.; Kitagawa, M.; Higashi, H.; Onaya, T. A variant form of cyclin-dependent kinase 2 (Cdk2) in a malignantly transformed rat thyroid (FRTL-Tc) cell line (1995), Oncogene, 10, 663-669.
[Hosokawa 1995] Hosokawa, Y.; Yang, M.; Kaneko, S.; Tanaka, M.; Nakashima, K. Synergistic gene expressions of cyclin E, cdk2, cdk5 and E2F-1 during the prolactin-induced G1/S transition in rat Nb2 pre-T lymphoma cells (1995), Biochem. Mol. Biol. Int., 37, 393-399.
[Takahashi 2003] Takahashi, S.; Saito, T.; Hisanaga, S.; Pant, H.C.; Kulkarni, A.B. Tau phosphorylation by cyclin-dependent kinase 5/p39 during brain development reduces its affinity for microtubules (2003), J. Biol. Chem., 278, 10506-10515.
[Darios 2005] Darios, F.; Muriel, M.P.; Khondiker, M.E.; Brice, A.; Ruberg, M. Neurotoxic calcium transfer from endoplasmic reticulum to mitochondria is regulated by cyclin-dependent kinase 5-dependent phosphorylation of tau (2005), J. Neurosci., 25, 4159-4168.
[Lambourne 2005] Lambourne, S.L.; Sellers, L.A.; Bush, T.G.; Choudhury, S.K.; Emson, P.C.; Suh, Y.H.; Wilkinson, L.S. Increased tau phosphorylation on mitogen-activated protein kinase consensus sites and cognitive decline in transgenic models for Alzheimer's disease and FTDP-17: evidence for distinct molecular processes underlying tau abnormalities (2005), Mol. Cell. Biol., 25, 278-293.
[Li 2003a] Li, J.; Joo, S.H.; Tsai, M.D. An NF-kappaB-specific inhibitor, IkappaBalpha, binds to and inhibits cyclin-dependent kinase 4 (2003), Biochemistry, 42, 13476-13483.
[Li 2004] Li, J.; Melvin, W.S.; Tsai, M.D.; Muscarella, P. The nuclear protein p34SEI-1 regulates the kinase activity of cyclin-dependent kinase 4 in a concentration-dependent manner (2004), Biochemistry, 43, 4394-4399.
[Sachs 2003] Sachs, N.A.; Vaillancourt, R.R. Cyclin-dependent kinase 11p110 activity in the absence of CK2 (2003), Biochim. Biophys. Acta, 1624, 98-108.
[Zong 2005] Zong, H.; Li, Z.; Liu, L.; Hong, Y.; Yun, X.; Jiang, J.; Chi, Y.; Wang, H.; Shen, X.; Hu, Y.; Niu, Z.; Gu, J. Cyclin-dependent kinase 11(p58) interacts with HBO1 and enhances its histone acetyltransferase activity (2005), FEBS Lett., 579, 3579-3588.
[Harwell 2004] Harwell, R.M.; Mull, B.B.; Porter, D.C.; Keyomarsi, K. Activation of cyclin-dependent kinase 2 by full length and low molecular weight forms of cyclin E in breast cancer cells (2004), J. Biol. Chem., 279, 12695-12705.
[Vax 2003] Vax, V.V.; Bibi, R.; Diaz-Cano, S.; Gueorguiev, M.; Kola, B.; Borboli, N.; Bressac-de Paillerets, B.; Walker, G.J.; Dedov, II; Grossman, A.B.; Korbonits, M. Activating point mutations in cyclin-dependent kinase 4 are not seen in sporadic pituitary adenomas, insulinomas or Leydig cell tumours (2003), J. Endocrinol., 178, 301-310.
[VanderWel 2005] VanderWel, S.N.; Harvey, P.J.; McNamara, D.J.; Repine, J.T.; Keller, P.R.; Quin, J.3rd.; Booth, R.J.; Elliott, W.L.; Dobrusin, E.M.; Fry, D.W.; Toogood, P.L. Pyrido[2,3-d]pyrimidin-7-ones as specific inhibitors of cyclin-dependent kinase 4 (2005), J. Med. Chem., 48, 2371-2387.
[Lu 2005] Lu, H.; Chang, D.J.; Baratte, B.; Meijer, L.; Schulze-Gahmen, U. Crystal structure of a human cyclin-dependent kinase 6 complex with a flavonol inhibitor, fisetin (2005), J. Med. Chem., 48, 737-743.
[Wei 2005] Wei, F.Y.; Tomizawa, K.; Ohshima, T.; Asada, A.; Saito, T.; Nguyen, C.; Bibb, J.A.; Ishiguro, K.; Kulkarni, A.B.; Pant, H.C.; Mikoshiba, K.; Matsui, H.; Hisanaga, S. Control of cyclin-dependent kinase 5 (Cdk5) activity by glutamatergic regulation of p35 stability (2005), J. Neurochem., 93, 502-512.
[Zhu 2005] Zhu, Y.S.; Saito, T.; Asada, A.; Maekawa, S.; Hisanaga, S. Activation of latent cyclin-dependent kinase 5 (Cdk5)-p35 complexes by membrane dissociation (2005), J. Neurochem., 94, 1535-1545.
[Narayanan 2005] Narayanan, R.; Adigun, A.A.; Edwards, D.P.; Weigel, N.L. Cyclin-dependent kinase activity is required for progesterone receptor function: novel role for cyclin A/Cdk2 as a progesterone receptor coactivator (2005), Mol. Cell. Biol., 25, 264-277.
[Zhen 2004] Zhen, X.; Goswami, S.; Abdali, S.A.; Gil, M.; Bakshi, K.; Friedman, E. Regulation of cyclin-dependent kinase 5 and calcium/calmodulin-dependent protein kinase II by phosphatidylinositol-linked dopamine receptor in rat brain (2004), Mol. Pharmacol., 66, 1500-1507.
[Hahn 2005] Hahn, C.M.; Kleinholz, H.; Koester, M.P.; Grieser, S.; Thelen, K.; Pollerberg, G.E. Role of cyclin-dependent kinase 5 and its activator P35 in local axon and growth cone stabilization (2005), Neuroscience, 134, 449-465.
[Hisanaga 2003] Hisanaga, S.; Saito, T. The regulation of cyclin-dependent kinase 5 activity through the metabolism of p35 or p39 Cdk5 activator (2003), Neurosignals, 12, 221-229.
[Gutierrez 2005] Gutierrez, R.; Quiroz-Figueroa, F.; Vazquez-Ramos, J.M. Maize cyclin D2 expression, associated kinase activity, and effect of phytohormones during germination (2005), Plant Cell Physiol., 46, 166-173.
[Fu 2004] Fu, A.K.; Fu, W.Y.; Ng, A.K.; Chien, W.W.; Ng, Y.P.; Wang, J.H.; Ip, N.Y. Cyclin-dependent kinase 5 phosphorylates signal transducer and activator of transcription 3 and regulates its transcriptional activity (2004), Proc. Natl. Acad. Sci. USA, 101, 6728-6733.
[Lim 2005] Lim, J.T.; Mansukhani, M.; Weinstein, I.B. Cyclin-dependent kinase 6 associates with the androgen receptor and enhances its transcriptional activity in prostate cancer cells (2005), Proc. Natl. Acad. Sci. USA, 102, 5156-5161.
[Choi 2007] Choi, J.S.; Shin, S.; Jin, Y.H.; Yim, H.; Koo, K.T.; Chun, K.H.; Oh, Y.T.; Lee, W.H.; Lee, S.K. Cyclin-dependent protein kinase 2 activity is required for mitochondrial translocation of Bax and disruption of mitochondrial transmembrane potential during etoposide-induced apoptosis (2007), Apoptosis, 12, 1229-1241.
[Gu 2007] Gu, J.; Bourne, P.E. Identifying allosteric fluctuation transitions between different protein conformational states as applied to cyclin dependent kinase 2 (2007), BMC Bioinformatics, 8, 45.
[Yang 2006] Yang, H.S.; Hinds, P.W. Phosphorylation of ezrin by cyclin-dependent kinase 5 induces the release of Rho GDP dissociation inhibitor to inhibit Rac1 activity in senescent cells (2006), Cancer Res., 66, 2708-2715.
[den Hollander 2006] den Hollander, P.; Kumar, R. Dynein light chain 1 contributes to cell cycle progression by increasing cyclin-dependent kinase 2 activity in estrogen-stimulated cells (2006), Cancer Res., 66, 5941-5949.
[Strock 2006] Strock, C.J.; Park, J.I.; Nakakura, E.K.; Bova, G.S.; Isaacs, J.T.; Ball, D.W.; Nelkin, B.D. Cyclin-dependent kinase 5 activity controls cell motility and metastatic potential of prostate cancer cells (2006), Cancer Res., 66, 7509-7515.
[Wohlbold 2006] Wohlbold, L.; Larochelle, S.; Liao, J.C.; Livshits, G.; Singer, J.; Shokat, K.M.; Fisher, R.P. The cyclin-dependent kinase (CDK) family member PNQALRE/CCRK supports cell proliferation but has no intrinsic CDK-activating kinase (CAK) activity (2006), Cell Cycle, 5, 546-554.
[Sengupta 2006] Sengupta, A.; Novak, M.; Grundke-Iqbal, I.; Iqbal, K. Regulation of phosphorylation of tau by cyclin-dependent kinase 5 and glycogen synthase kinase-3 at substrate level (2006), FEBS Lett., 580, 5925-5933.
[Enders 2006] Enders, G.H.; Maude, S.L. Traffic safety for the cell: influence of cyclin-dependent kinase activity on genomic stability (2006), Gene, 371, 1-6.
[Avraham 2007] Avraham, E.; Rott, R.; Liani, E.; Szargel, R.; Engelender, S. Phosphorylation of Parkin by the cyclin-dependent kinase 5 at the linker region modulates its ubiquitin-ligase activity and aggregation (2007), J. Biol. Chem., 282, 12842-12850.
[Sanchez 2006] Sanchez, V.; Spector, D.H. Cyclin-dependent kinase activity is required for efficient expression and posttranslational modification of human cytomegalovirus proteins and for production of extracellular particles (2006), J. Virol., 80, 5886-5896.
[Yamasaki 2007] Yamasaki, F.; Zhang, D.; Bartholomeusz, C.; Sudo, T.; Hortobagyi, G.N.; Kurisu, K.; Ueno, N.T. Sensitivity of breast cancer cells to erlotinib depends on cyclin-dependent kinase 2 activity (2007), Mol. Cancer Ther., 6, 2168-2177.
[Kino 2007] Kino, T.; Ichijo, T.; Amin, N.D.; Kesavapany, S.; Wang, Y.; Kim, N.; Rao, S.; Player, A.; Zheng, Y.L.; Garabedian, M.J.; Kawasaki, E.; Pant, H.C.; Chrousos, G.P. Cyclin-dependent kinase 5 differentially regulates the transcriptional activity of the glucocorticoid receptor through phosphorylation: clinical implications for the nervous system response to glucocorticoids and stress (2007), Mol. Endocrinol., 21, 1552-1568.
[Kanungo 2007] Kanungo, J.; Li, B.S.; Goswami, M.; Zheng, Y.L.; Ramchandran, R.; Pant, H.C. Cloning and characterization of zebrafish (Danio rerio) cyclin-dependent kinase 5 (2007), Neurosci. Lett., 412, 233-238.
[Harashima 2007] Harashima, H.; Shinmyo, A.; Sekine, M. Phosphorylation of threonine 161 in plant cyclin-dependent kinase A is required for cell division by activation of its associated kinase (2007), Plant J., 52, 435-448.
[Pareek 2006] Pareek, T.K.; Keller, J.; Kesavapany, S.; Pant, H.C.; Iadarola, M.J.; Brady, R.O.; Kulkarni, A.B. Cyclin-dependent kinase 5 activity regulates pain signaling (2006), Proc. Natl. Acad. Sci. USA, 103, 791-796.
[Moore 2007] Moore, N.L.; Narayanan, R.; Weigel, N.L. Cyclin dependent kinase 2 and the regulation of human progesterone receptor activity (2007), Steroids, 72, 202-209.
[Chen 2007] Chen, S.; Chen, L.; Le, N.T.; Zhao, C.; Sidduri, A.; Lou, J.P.; Michoud, C.; Portland, L.; Jackson, N.; Liu, J.J.; Konzelmann, F.; Chi, F.; Tovar, C.; Xiang, Q.; Chen, Y.; Wen, Y.; Vassilev, L.T. Synthesis and activity of quinolinyl-methylene-thiazolinones as potent and selective cyclin-dependent kinase 1 inhibitors (2007), Bioorg. Med. Chem. Lett., 17, 2134-2138.
[Cheung 2007] Cheung, Z.H.; Ip, N.Y. The roles of cyclin-dependent kinase 5 in dendrite and synapse development (2007), Biotechnol. J., 2, 949-957.
[Chen 2008a] Chen, X.; Huang, T.; Zhang, J.; Song, J.; Chen, L.; Zhu, Y. Involvement of calpain and p25 of CDK5 pathway in ginsenoside Rb1s attenuation of beta-amyloid peptide25-35-induced tau hyperphosphorylation in cortical neurons (2008), Brain Res., 1200, 99-106.
[Meuer 2007] Meuer, K.; Suppanz, I.E.; Lingor, P.; Planchamp, V.; Goericke, B.; Fichtner, L.; Braus, G.H.; Dietz, G.P.; Jakobs, S.; Baehr, M.; Weishaupt, J.H. Cyclin-dependent kinase 5 is an upstream regulator of mitochondrial fission during neuronal apoptosis (2007), Cell Death Differ., 14, 651-661.
[Sen 2008] Sen, A.; Thom, M.; Nikolic, M.; Sisodiya, S.M. The potential role of cyclin-dependent kinase 5 in focal cortical dysplasia (2008), Dev. Neurosci., 30, 96-104.
[North 2007] North, B.J.; Verdin, E. Mitotic regulation of SIRT2 by cyclin-dependent kinase 1-dependent phosphorylation (2007), J. Biol. Chem., 282, 19546-19555.
[Taniguchi 2007] Taniguchi, M.; Taoka, M.; Itakura, M.; Asada, A.; Saito, T.; Kinoshita, M.; Takahashi, M.; Isobe, T.; Hisanaga, S. Phosphorylation of adult type Sept5 (CDCrel-1) by cyclin-dependent kinase 5 inhibits interaction with syntaxin-1 (2007), J. Biol. Chem., 282, 7869-7876.
[Liem 2008] Liem, D.A.; Zhao, P.; Angelis, E.; Chan, S.S.; Zhang, J.; Wang, G.; Berthet, C.; Kaldis, P.; Ping, P.; Maclellan, W.R. Cyclin-dependent kinase 2 signaling regulates myocardial ischemia/reperfusion injury (2008), J. Mol. Cell. Cardiol., 45, 610-616.
[Saito 2007] Saito, T.; Konno, T.; Hosokawa, T.; Asada, A.; Ishiguro, K.; Hisanaga, S. p25/cyclin-dependent kinase 5 promotes the progression of cell death in nucleus of endoplasmic reticulum-stressed neurons (2007), J. Neurochem., 102, 133-140.
[Anne 2007] Anne, S.L.; Saudou, F.; Humbert, S. Phosphorylation of huntingtin by cyclin-dependent kinase 5 is induced by DNA damage and regulates wild-type and mutant huntingtin toxicity in neurons (2007), J. Neurosci., 27, 7318-7328.
[Paoletti 2008] Paoletti, P.; Vila, I.; Rife, M.; Lizcano, J.M.; Alberch, J.; Gines, S. Dopaminergic and glutamatergic signaling crosstalk in Huntingtons disease neurodegeneration: the role of p25/cyclin-dependent kinase 5 (2008), J. Neurosci., 28, 10090-10101.
[Amin 2008] Amin, N.D.; Zheng, Y.L.; Kesavapany, S.; Kanungo, J.; Guszczynski, T.; Sihag, R.K.; Rudrabhatla, P.; Albers, W.; Grant, P.; Pant, H.C. Cyclin-dependent kinase 5 phosphorylation of human septin SEPT5 (hCDCrel-1) modulates exocytosis (2008), J. Neurosci., 28, 3631-3643.
[Cheung 2008] Cheung, Z.H.; Gong, K.; Ip, N.Y. Cyclin-dependent kinase 5 supports neuronal survival through phosphorylation of Bcl-2 (2008), J. Neurosci., 28, 4872-4877.
[Hsiao 2008] Hsiao, Y.H.; Chen, P.S.; Yeh, S.H.; Lin, C.H.; Gean, P.W. N-acetylcysteine prevents beta-amyloid toxicity by a stimulatory effect on p35/cyclin-dependent kinase 5 activity in cultured cortical neurons (2008), J. Neurosci. Res., 86, 2685-2695.
[Sabo 2008] Sabo, A.; Lusic, M.; Cereseto, A.; Giacca, M. Acetylation of conserved lysines in the catalytic core of cyclin-dependent kinase 9 inhibits kinase activity and regulates transcription (2008), Mol. Cell. Biol., 28, 2201-2212.
[Lewis 2008] Lewis, A.E.; Rusten, M.; Hoivik, E.A.; Vikse, E.L.; Hansson, M.L.; Wallberg, A.E.; Bakke, M. Phosphorylation of steroidogenic factor 1 is mediated by cyclin-dependent kinase 7 (2008), Mol. Endocrinol., 22, 91-104.
[Marchetti 2007] Marchetti, F.; Sayle, K.L.; Bentley, J.; Clegg, W.; Curtin, N.J.; Endicott, J.A.; Golding, B.T.; Griffin, R.J.; Haggerty, K.; Harrington, R.W.; Mesguiche, V.; Newell, D.R.; Noble, M.E.; Parsons, R.J.; Pratt, D.J.; Wang, L.Z.; Hardcastle, I.R. Structure-based design of 2-arylamino-4-cyclohexylmethoxy-5-nitroso-6-aminopyrimidine inhibitors of cyclin-dependent kinase 2 (2007), Org. Biomol. Chem., 5, 1577-1585.
[Chen 2008b] Chen, H.; Van Duyne, R.; Zhang, N.; Kashanchi, F.; Zeng, C. A novel binding pocket of cyclin-dependent kinase 2 (2008), Proteins, 74, 122-132.
[BRENDA reference 695204] BRENDA reference 695204 
[Wang 2008a] Wang, S.; Fischer, P.M. Cyclin-dependent kinase 9: a key transcriptional regulator and potential drug target in oncology, virology and cardiology (2008), Trends Pharmacol. Sci., 29, 302-313.
[Kanungo 2009] Kanungo, J.; Zheng, Y.L.; Amin, N.D.; Kaur, S.; Ramchandran, R.; Pant, H.C. Specific inhibition of cyclin-dependent kinase 5 activity induces motor neuron development in vivo (2009), Biochem. Biophys. Res. Commun., 386, 263-267.
[Lin 2009] Lin, H.; Hu, G.X.; Dong, L.; Dong, Q.; Mukai, M.; Chen, B.B.; Holsberger, D.R.; Sottas, C.M.; Cooke, P.S.; Lian, Q.Q.; Li, X.K.; Ge, R.S. Increased proliferation but decreased steroidogenic capacity in Leydig cells from mice lacking cyclin-dependent kinase inhibitor 1B (2009), Biol. Reprod., 80, 1232-1238.
[Uchiyama 2010] Uchiyama, H.; Sowa, Y.; Wakada, M.; Yogosawa, M.; Nakanishi, R.; Horinaka, M.; Shimazaki, C.; Taniwaki, M.; Sakai, T. Cyclin-dependent kinase inhibitor SU9516 enhances sensitivity to methotrexate in human T-cell leukemia Jurkat cells (2010), Cancer Sci., 101, 728-734.
[Kim 2009] Kim, H.S.; Lee, W.J.; Lee, S.W.; Chae, H.W.; Kim, D.H.; Oh, Y. Insulin-like growth factor binding protein-3 induces G1 cell cycle arrest with inhibition of cyclin-dependent kinase 2 and 4 in MCF-7 human breast cancer C´cells (2009), Horm. Metab. Res., 42, 165-172.
[Tan 2010] Tan, V.B.; Zhang, B.; Lim, K.M.; Tay, T.E. Explaining the inhibition of cyclin-dependent kinase 5 by peptides derived from p25 with molecular dynamics simulations and MM-PBSA (2010), J. Mol. Model., 16, 1-8.
[Malmstroem 2012] Malmstroem, J.; Viklund, J.; Slivo, C.; Costa, A.; Maudet, M.; Sandelin, C.; Hiller, G.; Olsson, L.L.; Aagaard, A.; Geschwindner, S.; Xue, Y.; Vasaenge, M. Synthesis and structure-activity relationship of 4-(1,3-benzothiazol-2-yl)-thiophene-2-sulfonamides as cyclin-dependent kinase 5 (cdk5)/p25 inhibitors (2012), Bioorg. Med. Chem. Lett., 22, 5919-5923.
[Flores 2010] Flores, O.; Wang, Z.; Knudsen, K.E.; Burnstein, K.L. Nuclear targeting of cyclin-dependent kinase 2 reveals essential roles of cyclin-dependent kinase 2 localization and cyclin E in vitamin D-mediated growth inhibition (2010), Endocrinology, 151, 896-908.
[Hizli 2013] Hizli, A.A.; Chi, Y.; Swanger, J.; Carter, J.H.; Liao, Y.; Welcker, M.; Ryazanov, A.G.; Clurman, B.E. Phosphorylation of eukaryotic elongation factor 2 (eEF2) by cyclin A-cyclin-dependent kinase 2 regulates its inhibition by eEF2 kinase (2013), Mol. Cell. Biol., 33, 596-604.
[Ishikawa 2011] Ishikawa, M.; Murata, T.; Sato, Y.; Nishiyama, T.; Hiwatashi, Y.; Imai, A.; Kimura, M.; Sugimoto, N.; Akita, A.; Oguri, Y.; Friedman, W.E.; Hasebe, M.; Kubo, M. Physcomitrella cyclin-dependent kinase A links cell cycle reactivation to other cellular changes during reprogramming of leaf cells (2011), Plant Cell, 23, 2924-2938.
[Chen 2013] Chen, N.; Yang, H.; Niu, J.; Liu, S. Determination of kinetic parameters and structure-activity relationships of ginsenosides as inhibitors of cyclin-dependent kinase 5/p25 using ultra-pressure liquid chromatography with triple quadrupole tandem mass spectrometry (2013), Rapid Commun. Mass Spectrom., 27, 985-992.
[Huysman 2015] Huysman, M.J.; Tanaka, A.; Bowler, C.; Vyverman, W.; De Veylder, L. Functional characterization of the diatom cyclin-dependent kinase A2 as a mitotic regulator reveals plant-like properties in a non-green lineage (2015), BMC Plant Biol., 15, 86.
[Petrone 2016] Petrone, A.; Adamo, M.E.; Cheng, C.; Kettenbach, A.N. Identification of candidate cyclin-dependent kinase 1 (Cdk1) substrates in mitosis by quantitative phosphoproteomics (2016), Mol. Cell. Proteomics, 15, 2448-2461.
[Monnerat 2013] Monnerat, S.; Almeida Costa, C.I.; Forkert, A.C.; Benz, C.; Hamilton, A.; Tetley, L.; Burchmore, R.; Novo, C.; Mottram, J.C.; Hammarton, T.C. Identification and functional characterisation of CRK12:CYC9, a novel cyclin-dependent kinase (CDK)-cyclin complex in Trypanosoma brucei (2013), PLoS ONE, 8, e67327.
[Talapati 2020] Talapati, S.; Nataraj, V.; Pothuganti, M.; Gore, S.; Ramachandra, M.; Antony, T.; More, S.; Krishnamurthy, N. Structure of cyclin-dependent kinase 2 (CDK2) in complex with the specific and potent inhibitor CVT-313 (2020), Acta Crystallogr. Sect. F, 76, 350-356 .
[Naseh 2016] Naseh, G.; Mohammadifard, M.; Mohammadifard, M. Upregulation of cyclin-dependent kinase 7 and matrix metalloproteinase-14 expression contribute to metastatic properties of gastric cancer (2016), IUBMB Life, 2020, 799-805 .
[Mbonye 2018] Mbonye, U.; Wang, B.; Gokulrangan, G.; Shi, W.; Yang, S.; Karn, J. Cyclin-dependent kinase 7 (CDK7)-mediated phosphorylation of the CDK9 activation loop promotes P-TEFb assembly with Tat and proviral HIV reactivation (2018), J. Biol. Chem., 293, 10009-10025 .